MNXR113964: succinyl-CoA:(R)-citramalate CoA-transferase

Reaction: succinyl-CoA + (3R)-citramalate = (3R)-citramalyl-CoA + succinate
Mass and charge balanced.
Compounds:
- succinyl-CoA (MNXM1104774; chebi:57292), C25H35N7O19P3S, charge -5, SMILES CC(C)(COP(=O)([O-])OP(=O)([O-])OC[C@H]1O[C@@H](N2C=NC3=C2N=CN=C3N)[C@H](O)[C@@H]1OP(=O)([O-])[O-])[C@@H](O)C(=O)NCCC(=O)NCCSC(=O)CCC(=O)[O-]
- (3R)-citramalate (MNXM1107724; chebi:30934), C5H6O5, charge -2, SMILES C[C@@](O)(CC(=O)[O-])C(=O)[O-]
- (3R)-citramalyl-CoA (MNXM17060; chebi:75637), C26H37N7O20P3S, charge -5, SMILES CC(C)(COP(=O)([O-])OP(=O)([O-])OC[C@H]1O[C@@H](N2C=NC3=C2N=CN=C3N)[C@H](O)[C@@H]1OP(=O)([O-])[O-])[C@@H](O)C(=O)NCCC(=O)NCCSC(=O)C[C@@](C)(O)C(=O)[O-]
- succinate (MNXM25; chebi:30031), C4H4O4, charge -2, SMILES O=C([O-])CCC(=O)[O-]
EC numbers: 2.8.3.20 (succinyl-CoA--D-citramalate CoA-transferase)

The same reaction in each source database:
- KEGG R10640 (succinyl-CoA:(R)-citramalate CoA-transferase): Succinyl-CoA + (R)-2-Methylmalate <=> Succinate + (3R)-Citramalyl-CoA
- MetaCyc RXN-8966: succinyl-CoA + (R)-citramalate = succinate + (3R)-citramalyl-CoA
- Rhea 38279: (3R)-citramalate + succinyl-CoA = (3R)-citramalyl-CoA + succinate
- ModelSEED rxn25272 (RXN-8966.c): Succinyl-CoA + D-Citramalate = Succinate + (R)-citramalyl-CoA
- ModelSEED rxn40388 (succinyl-CoA:(R)-citramalate CoA-transferase): Succinyl-CoA + D-Citramalate = Succinate + (3R)-Citramalyl-CoA
